# USP9X (ubiquitin specific peptidase 9 X-linked)

Organism: Homo sapiens
Source: CollecTRI2
Regulator class: candidate transcription cofactor
Content: signed links from curated resources and from text mining of abstracts (ExTRI2); counts in brackets are statements of an increase or a decrease

Activated targets (55):
- ABCB1 (ATP binding cassette subfamily B member 1): ExTRI2; PMID 34097426
- ABCC2 (ATP binding cassette subfamily C member 2): ExTRI2; PMID 34097426
- ABL1 (ABL proto-oncogene 1, non-receptor tyrosine kinase): ExTRI2; PMID 26542215
- ALDH1A3 (aldehyde dehydrogenase 1 family member A3): ExTRI2 (2 up, 0 down); PMID 30958800
- ALKBH5 (alkB homolog 5, RNA demethylase): ExTRI2 (2 up, 0 down); PMID 37454738
- BCL2 (BCL2 apoptosis regulator): ExTRI2 (3 up, 0 down); PMID 34097426, 26872380, 25735983
- BCL2L1 (BCL2 like 1): ExTRI2; PMID 25735983
- BECN1 (beclin 1): ExTRI2; PMID 25472497
- BRCA1 (BRCA1 DNA repair associated): ExTRI2 (3 up, 0 down); PMID 31964704, 31512408
- CCL2 (C-C motif chemokine ligand 2): ExTRI2; PMID 34518219
- CCND1 (cyclin D1): ExTRI2 (4 up, 0 down); PMID 31169265, 27783990
- CEP55 (centrosomal protein 55): ExTRI2; PMID 28620049
- CHEK1 (checkpoint kinase 1): ExTRI2; PMID 26921344
- CTNNB1 (catenin beta 1): ExTRI2 (3 up, 0 down); PMID 32065347, 34097426, 26717875, 27783990, 28808228
- EGLN3 (egl-9 family hypoxia inducible factor 3): ExTRI2 (2 up, 0 down); PMID 34112167
- ERAS (ES cell expressed Ras): ExTRI2; PMID 28512242
- HIF1A (hypoxia inducible factor 1 subunit alpha): ExTRI2; PMID 34592152
- IGF1R (insulin like growth factor 1 receptor): ExTRI2; PMID 30338032
- IL1B (interleukin 1 beta): ExTRI2; PMID 34518219
- ITCH (itchy E3 ubiquitin protein ligase): ExTRI2 (4 up, 0 down); PMID 29248719, 27203743, 28808228
- JAG1 (jagged canonical Notch ligand 1): ExTRI2; PMID 27593927
- JAK2 (Janus kinase 2): ExTRI2 (2 up, 0 down); PMID 32782606, 28461505
- KDM4C (lysine demethylase 4C): ExTRI2; PMID 33558705
- MAPK8 (mitogen-activated protein kinase 8): ExTRI2; PMID 20005844
- MCL1 (MCL1 apoptosis regulator, BCL2 family member): ExTRI2 (10 up, 4 down); PMID 24991768, 27120977, 25685062, 37057289, 29248719, 25692226, 29335437, 25735983 and 4 more
- MMP2 (matrix metallopeptidase 2): ExTRI2 (2 up, 0 down); PMID 34097426, 32782606
- MYC (MYC proto-oncogene, bHLH transcription factor): ExTRI2 (2 up, 0 down); PMID 32782606, 27783990
- NOTCH1 (notch receptor 1): ExTRI2; PMID 33547080
- NRAS (NRAS proto-oncogene, GTPase): ExTRI2; PMID 28198367
- PCM1 (pericentriolar material 1): ExTRI2 (2 up, 0 down); PMID 30584065, 28620049
- PPP1R14B (protein phosphatase 1 regulatory inhibitor subunit 14B): ExTRI2 (2 up, 0 down); PMID 36484700
- PRICKLE2 (prickle planar cell polarity protein 2): ExTRI2; PMID 25763846
- PRKCB (protein kinase C beta): ExTRI2; PMID 26936881
- PSD (pleckstrin and Sec7 domain containing): ExTRI2; PMID 20339350
- PTGES (prostaglandin E synthase): ExTRI2; PMID 31285948
- RAD51 (RAD51 recombinase): ExTRI2; PMID 31964704
- RNF115 (ring finger protein 115): ExTRI2; PMID 30689267
- SMAD1 (SMAD family member 1): ExTRI2; PMID 33933467
- SMN1 (survival of motor neuron 1, telomeric): ExTRI2; PMID 23112048
- SMURF1 (SMAD specific E3 ubiquitin protein ligase 1): ExTRI2 (2 up, 0 down); PMID 27517496, 23184937
- SNAI1 (snail family transcriptional repressor 1): ExTRI2 (2 up, 1 down); PMID 35506169, 28115363
- STAT3 (signal transducer and activator of transcription 3): ExTRI2; PMID 32782606
- STMN1 (stathmin 1): ExTRI2; PMID 36484700
- TERT (telomerase reverse transcriptase): ExTRI2; PMID 37768037
- TGFB2 (transforming growth factor beta 2): ExTRI2; PMID 33558705
- TGFBR2 (transforming growth factor beta receptor 2): ExTRI2 (2 up, 0 down); PMID 35578792
- THEMIS (thymocyte selection associated): ExTRI2 (2 up, 0 down); PMID 28877990
- TP53 (tumor protein p53): ExTRI2 (2 up, 0 down); PMID 28446729, 25749422
- TRIB3 (tribbles pseudokinase 3): ExTRI2; PMID 27593927
- TWIST1 (twist family bHLH transcription factor 1): ExTRI2; PMID 28115363
- VIM (vimentin): ExTRI2 (2 up, 0 down); PMID 29423007
- WT1 (WT1 transcription factor): ExTRI2; PMID 32152317
- XIAP (X-linked inhibitor of apoptosis): ExTRI2 (2 up, 0 down); PMID 26872380, 27317434
- ZBTB38 (zinc finger and BTB domain containing 38): ExTRI2; PMID 29490077
- ZNF598 (zinc finger protein 598, E3 ubiquitin ligase): ExTRI2; PMID 33507233

Repressed targets (27):
- IFNG (interferon gamma): ExTRI2; PMID 31095909
- SOX2 (SRY-box transcription factor 2): ExTRI2 (2 up, 1 down); PMID 33613844, 31605775
- STIL (STIL centriolar assembly protein): ExTRI2 (1 up, 1 down); PMID 31197030
- HES5 (hes family bHLH transcription factor 5): ExTRI2; PMID 28808228
- CDH1 (cadherin 1): ExTRI2 (0 up, 2 down); PMID 29423007
- SRA1 (steroid receptor RNA activator 1): ExTRI2; PMID 35389885
- CDKN1A (cyclin dependent kinase inhibitor 1A): ExTRI2 (0 up, 3 down); PMID 31169265
- MTOR (mechanistic target of rapamycin kinase): ExTRI2 (0 up, 2 down); PMID 26506417, 22544753
- MMP9 (matrix metallopeptidase 9): ExTRI2 (1 up, 1 down); PMID 31002345, 34097426
- CTSS (cathepsin S): ExTRI2; PMID 31095909
- USP24 (ubiquitin specific peptidase 24): ExTRI2; PMID 25814533
- CRTC2 (CREB regulated transcription coactivator 2): ExTRI2; PMID 22544753
- VHL (von Hippel-Lindau tumor suppressor): ExTRI2 (1 up, 3 down); PMID 27517496
- TOP3B (DNA topoisomerase III beta): ExTRI2 (0 up, 2 down); PMID 37980342
- ERBB2 (erb-b2 receptor tyrosine kinase 2): ExTRI2; PMID 20406983
- ANK3 (ankyrin 3): ExTRI2 (1 up, 1 down); PMID 31813652
- YAP1 (Yes1 associated transcriptional regulator): ExTRI2 (2 up, 3 down); PMID 27462448, 26598551, 29183995, 31632054, 29449692
- MIR708 (microRNA 708): ExTRI2; PMID 30862047
- LATS2 (large tumor suppressor kinase 2): ExTRI2 (2 up, 2 down); PMID 29183995
- ERG (ETS transcription factor ERG): ExTRI2; PMID 31175119, 24591637
- CFLAR (CASP8 and FADD like apoptosis regulator): ExTRI2 (0 up, 4 down); PMID 30862047
- BAX (BCL2 associated X, apoptosis regulator): ExTRI2 (0 up, 3 down); PMID 34097426, 37057289, 25735983
- IL12A (interleukin 12A): ExTRI2; PMID 31095909
- MAP3K12 (mitogen-activated protein kinase kinase kinase 12): ExTRI2; PMID 23979718
- DNM1L (dynamin 1L): ExTRI2; PMID 31002345
- SOX11 (SRY-box transcription factor 11): ExTRI2 (2 up, 1 down); PMID 35865393
- NUMB (NUMB endocytic adaptor protein): ExTRI2; PMID 28808228

Targets with no sign in the literature, given a positive sign by the database's default rules (27):
- AFDN (afadin, adherens junction formation factor): ExTRI2; PMID 15509704
- AMOT (angiomotin): ExTRI2; PMID 27462448
- AMOTL2 (angiomotin like 2): ExTRI2; PMID 26598551
- ARF6 (ARF GTPase 6): ExTRI2; PMID 20339350
- BMAL1 (basic helix-loop-helix ARNT like 1): ExTRI2; PMID 29626158
- CDC123 (cell division cycle 123): ExTRI2; PMID 37314216
- CEP131 (centrosomal protein 131): ExTRI2; PMID 28361952
- CLSPN (claspin): ExTRI2; PMID 26921344
- DDX3X (DEAD-box helicase 3 X-linked): ExTRI2; PMID 34606682
- DVL2 (dishevelled segment polarity protein 2): ExTRI2; PMID 31340145
- EGFR (epidermal growth factor receptor): ExTRI2; PMID 26748853
- EIF4A1 (eukaryotic translation initiation factor 4A1): ExTRI2; PMID 29228324
- EPS15 (epidermal growth factor receptor pathway substrate 15): ExTRI2; PMID 26748853
- ETS1 (ETS proto-oncogene 1, transcription factor): ExTRI2; PMID 28198367
- FBXW7 (F-box and WD repeat domain containing 7): ExTRI2; PMID 29346117
- GJA1 (gap junction protein alpha 1): ExTRI2; PMID 35391932
- MARK4 (microtubule affinity regulating kinase 4): ExTRI2; PMID 18254724, 18363552
- NLRP3 (NLR family pyrin domain containing 3): ExTRI2; PMID 36525374
- NUAK1 (NUAK family kinase 1): ExTRI2; PMID 18254724, 18363552
- NUP62 (nucleoporin 62): ExTRI2; PMID 37260183
- PEG10 (paternally expressed 10): ExTRI2; PMID 30951545
- RIT1 (Ras like without CAAX 1): ExTRI2; PMID 38077017
- SMN2 (survival of motor neuron 2, centromeric): ExTRI2; PMID 23112048
- SNCA (synuclein alpha): ExTRI2; PMID 34932569
- TGFB1 (transforming growth factor beta 1): ExTRI2; PMID 28115363
- TTK (TTK protein kinase): ExTRI2; PMID 29721084
- ZAP70 (zeta chain of T cell receptor associated protein kinase 70): ExTRI2; PMID 26936881
